# TP-472
Type: synthetic organic

Targets:
- bromodomain containing 7 [BRD7] (inhibitor, inhibition, selective; pIC50 6.5; human)
- bromodomain containing 9 [BRD9] (inhibitor, inhibition, selective; pIC50 7.5; human)